Target: ZBTB39
Organism: Homo sapiens
Identifier: O15060
Protein name: Zinc finger and BTB domain-containing protein 39

Regulation collected from pathway and interaction resources:
- AR (Androgen receptor) regulates transcription of ZBTB39 [HTRIdb; PMID 20610535]

Intercellular roles and location: intracellular, transmembrane